Ceramidepentasaccharide (cpd12832) in ModelSEED biochemistry

KEGG C06129

Formed in:
- UDP-galactose + Lc4Cer <=> UDP + Ceramidepentasaccharide (rxn06754)
- UDP-N-acetyl-D-galactosamine + Lc4Cer <=> UDP + Ceramidepentasaccharide (rxn06755)
Consumed in:
- GDP-L-fucose + Ceramidepentasaccharide <=> GDP + Type A glycolipid (rxn06855)